Curated chemical-gene interactions, Comparative Toxicogenomics Database
Organism: Homo sapiens

The compound results in increased expression of mRNA:
- AKR1B10, AKR1C2, ASF1A, FBXO30, GCLC, GCNT3, LIF (PMID 26198647)

The compound results in decreased expression of mRNA:
- SLC7A11 (PMID 26198647)

Compound: ethyl acrylate (MeSH C040833)
